an N-acyl-2-lysophosphatidylethanolamine (cpd43623) in ModelSEED biochemistry

formula C7H11NO8PR2, charge -1; SMILES *C(=O)NCCOP(=O)([O-])OC[C@H](O)COC(*)=O

MetaCyc N-Acyl-2-lyso-PE

Formed in:
- H2O + N-Acylphosphatidylethanolamines <=> Fatty-Acids + an N-acyl-2-lysophosphatidylethanolamine (rxn57043)
Consumed in:
- H2O + an N-acyl-2-lysophosphatidylethanolamine <=> Fatty-Acids + N-acyl-sn-glycero-3-phosphoethanolamine (rxn60149)